# The DUF3308 Putative Porin (DUF3308) Family (TC 9.B.172)

Transporter Classification Database family. Class 9: Incompletely Characterized Transport Systems; subclass 9.B: Putative transport proteins. 5 transport systems.

9.B.172.1.1  Putative porin of 316 aas and 15 predicted transmembrane beta strands.
Example: PP of Nonlabens dokdonensis [Bacteroidetes]
Protein: L7WEB0 - Uncharacterized protein - Nonlabens dokdonensis (strain DSM 17205 / KCTC 12402 / DSW-6) - 1 TMS

9.B.172.1.2  Putative porin of the DUF3308 family. 315 aas and 16 putative β-TMSs
Example: PP of Riemerella anatipestifer [Bacteroidetes]
Protein: E4TDD6 - Membrane protein - Riemerella anatipestifer (strain ATCC 11845 / DSM 15868 / JCM 9532 / NCTC 11014) - 1 TMS

9.B.172.1.3  Putative porin of 279 aas and 16 putative β-TMSs. A member of the DUF3308 family.
Example: PP of Porphyromonas gingivalis [Bacteroidetes]
Protein: Q11X00 - Putative uncharacterized protein - Cytophaga hutchinsonii (strain ATCC 33406 / NCIMB 9469)

9.B.172.1.4  Putative porin of 352 aas and 13 predicted β-TMSs; a member of the DUF3308 family.
Example: PP of Saprospira grandis [Bacteroidetes]
Protein: H6L3M2 - Membrane protein - Saprospira grandis (strain Lewin) - 1 TMS

9.B.172.1.5  Putative porin of 280 aas.
Example: PP of Cytophaga hutchinsonii [Bacteroidetes]
Protein: Q11WV5 - Putative uncharacterized protein - Cytophaga hutchinsonii (strain ATCC 33406 / NCIMB 9469)